GNG5 (Homo sapiens): relations recorded in Comparative Toxicogenomics Database
Gene-to-gene relations here were derived automatically, often by joining two papers through a shared chemical. They need not mean that one gene acts on the other.

GNG5 has its expression controlled by INS [PMID 28628672].
GNG5 is affected by 3-isobutyl-1-methyl-7H-xanthine [PMID 28628672]; 4,4'-sulfonyldiphenol [PMID 28628672]; Copper [PMID 30911355]; FR900359 [PMID 37730182]; aflatoxin B1 [PMID 27153756]; all-trans-retinoic acid [PMID 33167477]; aristolochic acid A [PMID 33212167]; atrazine [PMID 22378314]; bisphenol A [PMID 28505145, 30903817, 31601247]; caffeine [PMID 35688186]; chelator [PMID 30911355]; cisplatin [PMID 27392435]; cyclosporin A [PMID 20106945]; daidzein [PMID 27424125]; daidzein 7-O-beta-D-glucoside [PMID 27424125]; dexamethasone [PMID 28628672]; genistein [PMID 27424125]; genistein 7-O-beta-D-glucoside [PMID 27424125]; glycitein [PMID 27424125]; glycitin [PMID 27424125]; indometacin [PMID 28628672]; ivermectin [PMID 32959892]; potassium dichromate [PMID 23718831]; sodium arsenite [PMID 34032870]; urethane [PMID 28818685].